Caption: Tar1p as a putative suppressor of hypersuppressive mitochondrial transmission advantage. Upon activation of the retrograde response pathway, Rtg2p stimulates Rtg1/3p-dependent transcription. At the same time, Rtg2p-dependent suppression of ERC formation ceases and rDNA pol-II transcription is stimulated. We propose that this process upregulates expression of the rDNA/ERC-encoded TAR1 gene. Our model is that Tar1p, which is known to be mitochondrially imported, acts to suppress the replication or transmission advantage that petite mitochondria (in particular hypersuppressive petites) have over wild-type mitochondria.
Paper: A positive role for yeast extrachromosomal rDNA circles?. Anthony M Poole, et al. Bioessays. 2012 Sep;34(9):725-729. PMC3563013, F2
Pathway figure: Tar1p as a putative suppressor of hypersuppressive mitochondrial transmission advantage
